# The Unknown IT-7 (UIT7) Family (TC 9.B.54)

Transporter Classification Database family. Class 9: Incompletely Characterized Transport Systems; subclass 9.B: Putative transport proteins.

The AB-4DMT family includes many small proteins, all of which have 4 TMSs per polypeptide chain. Homology with SMR-like proteins has been considered but not established. Additional bacterial homologues may be found in the B-4DMT Family (TC# 9.B.148). This 4 TMS domain may also be found at the N-terminus of a putative archaeal chloride channel, CLC (TC# 2.A.49.6.4). While homology with the DMT superfamily is not established, it appears that families 9.B.54, 9.B.106, and 9.B.148, all containing 4 TMS members, may be homologous.